Curated chemical-gene interactions, Comparative Toxicogenomics Database
Organism: Mus musculus

Interactions in context:
- FGF1 protein results in decreased secretion of the compound (PMID 16222742)

Effects on cell and tissue processes:
- [Ketoconazole results in decreased triterpenoid metabolic process] results in decreased abundance of [Glutathione binds to the compound analog], in Bile (PMID 32633501)
- [Rifampin results in increased triterpenoid metabolic process] results in increased abundance of [Glutathione binds to the compound analog], in Bile (PMID 32633501)

Compound: malealdehyde (MeSH C015977)
